One subsystem of iLB1027_lipid, a genome-scale metabolic model of Phaeodactylum tricornutum CCAP 1055/1: 10 reactions and 9 genes.

reaction | equation | compartment | EC | gene rule | PMID
UTP-glucose-1-phosphate uridylyltransferase (irreversible) | D-Glucose 1-phosphate + H+ + UTP → Diphosphate + UDPglucose | cytosol | 2.7.7.9, 2.7.7.64 | PHATRDRAFT_54493 | -
UDPglucose 4-epimerase | UDPglucose ⇌ UDPgalactose | cytosol | 5.1.3.2 | PHATRDRAFT_27190 | -
UDP-beta-L-rhamnose synthase | H+ + NADPH + UDPglucose → H2O + NADP+ + UDP-beta-L-rhamnose | cytosol | - | PHATRDRAFT_47152 or PHATRDRAFT_23281 | -
UTP:alpha-D-glucose-1-phosphate uridylyltransferase | D-Glucose 1-phosphate + H+ + UTP → Diphosphate + UDPglucose | chloroplast | - | PHATRDRAFT_23639 | -
UDP-galactose 4-epimerase | UDPglucose ⇌ UDPgalactose | chloroplast | - | PHATRDRAFT_46785 | -
Galactokinase | ATP + D-Galactose → ADP + Alpha-D-Galactose 1-phosphate + H+ | cytosol | 2.7.1.6 | GALK1 | -
Galactose 1 phosphate uridylyltransferase | Alpha-D-Galactose 1-phosphate + H+ + UTP → Diphosphate + UDPgalactose | cytosol | 2.7.7.10, 2.7.7.64 | PHATRDRAFT_54493 | -
UDP-D-glucuronate decarboxylase | H+ + UDP-D-glucuronate → CO2 + UDP-D-xylose | cytosol | 4.1.1.35 | PHATRDRAFT_41531 | -
UDP-L-arabinose 4-epimerase | UDP-D-xylose ⇌ UDP-L-arabinose | cytosol | 5.1.3.5 | PHATRDRAFT_27190 | -
GDP-mannose-3-sulftransferase | GDP-D-mannose + 3'-Phosphoadenylyl sulfate → GDP-mannose-2-sulfate + H+ + Adenosine 3',5'-bisphosphate | cytosol | - | PHATRDRAFT_35253 | -

Genes: PHATRDRAFT_54493, PHATRDRAFT_23639, PHATRDRAFT_46785, PHATRDRAFT_27190, GALK1, PHATRDRAFT_41531, PHATRDRAFT_47152, PHATRDRAFT_23281, PHATRDRAFT_35253

Subsystem: Nucleotide sugar metabolism